Pathway figure: Glioma neuron symbiosis: a hypothesis
Paper: Glioma neuron symbiosis: a hypothesis. Avital Schurr, et al. Front Neurosci. 2025;19(NA). PMC12518321, F1

Caption: The paradigm shift of glycolysis that took place over the past four decades presents the first metabolic pathway to be elucidated as a series of 11 enzymatic reactions that begin with glucose and end with lactate, not pyruvate, independently of the presence or absence of oxygen or mitochondria. As such, it also guarantees the continuous supply of reducing power in the form of nicotinamide adenine dinucleotide (NADH), preserving the cyclical nature of the pathway
